EC 2.4.1.236: flavanone 7-O-glucoside 2''-O-beta-L-rhamnosyltransferase (BRENDA)
Reaction: UDP-beta-L-rhamnose + a flavanone 7-O-beta-D-glucoside = UDP + a flavanone 7-O-[alpha-L-rhamnosyl-(1->2)-beta-D-glucoside]
Class: Transferases > Glycosyltransferases > Hexosyltransferases
Synonyms: 1,2-rhamnosyltransferase, 1,2RhaT, 1-2 UDP-rhamnosyltransferase, Cm1,2RhaT, flavanone 7-O-glucoside 2''-O-beta-L-rhamnosyltransferase, flavanone-7-O-glucose-1,2-rhamnosyltransferase, rhamnosyltransferase, uridine diphosphorhamnose-flavanone 7-O-glucoside 2''-O-, UDP-rhamnose flavanone-glucoside rhamnosyl-transferase, UDP-rhamnose:flavanone-7-O-glucoside-2''-O-rhamnosyltransferase
MetaCyc pathways: apigenin glycosides biosynthesis; hesperitin glycoside biosynthesis; luteolin glycosides biosynthesis; naringenin glycoside biosynthesis
KEGG pathways: Flavone and flavonol biosynthesis; Flavonoid biosynthesis

Protein in Citrus maxima: pummelo, identical with Citrus grandis [Lewinsohn 1989]; pummelo, grown in Kibbutz Naan [Bar-Peled 1991]; C12RT1 (Q8GVE3) (expressed in tobacco cell suspension cultures) [Frydman 2005]; studied in [Frydman 2013]; A0A0P0YNP7 [Ohashi 2016]
Reaction and mechanism in Citrus maxima: UDP-beta-L-rhamnose + a flavanone 7-O-beta-D-glucoside = UDP + a flavanone 7-O-[alpha-L-rhamnosyl-(1->2)-beta-D-glucoside] (acts on the 7-O-glucoside of naringenin and hesperetin, also the flavone 7-O-glucosides of luteolin and apigenin) [Bar-Peled 1991]
Natural substrates and products in Citrus maxima: UDP-L-rhamnose + naringenin 7-O-glucoside -> UDP + naringenin 7-O-[beta-L-rhamnosyl-(1-2)-beta-D-glucoside] (i.e. prunin, endogenous substrate, flavonoid biosynthetic pathway; product: i.e. naringin) [Lewinsohn 1989]; enzyme catalyzes the production of bitter flavanone-glucosides [Bar-Peled 1991]; UDP-L-rhamnose + naringenin 7-O-glucoside -> UDP + naringenin 7-O-[beta-L-rhamnosyl-(1-2)-beta-D-glucoside] (i.e. prunin, natural substrate) [Bar-Peled 1991]; the enzyyme specifically catalyzes rhamnosylation of flavanone-7-O-glucose and flavone-7-O-glucose substrates at position 2 of the glucose moiety [Frydman 2013]; UDP-L-rhamnose + diosmetin 7-O-glucoside -> UDP + diosmetin 7-O-[beta-L-rhamnosyl-(1-2)-beta-D-glucoside] (a flavone 7-O-glucoside; product: i.e. neodiosmin, a bitter 7-O-neohesperidoside) [Frydman 2013]; UDP-L-rhamnose + hesperetin 7-O-glucoside -> UDP + hesperetin 7-O-[beta-L-rhamnosyl-(1-2)-beta-D-glucoside] (product: i.e. neohesperidin, a bitter 7-O-neohesperidoside) [Frydman 2013]; UDP-L-rhamnose + naringenin 7-O-glucoside -> UDP + naringenin 7-O-[beta-L-rhamnosyl-(1-2)-beta-D-glucoside] (product: i.e. naringin, a bitter 7-O-neohesperidoside) [Frydman 2013]
Substrates and products in Citrus maxima: UDP-L-rhamnose + a flavanone 7-O-glucoside -> UDP + a flavanone 7-O-[beta-L-rhamnosyl-(1-2)-beta-D-glucoside] (glucosylated flavanone is further rhamnosylated by a rhamnosyltransferase using UDP-rhamnose) [Lewinsohn 1989]; UDP-L-rhamnose + hesperetin 7-O-glucoside -> UDP + hesperetin 7-O-[beta-L-rhamnosyl-(1-2)-beta-D-glucoside] (product: i.e. neohesperidin) [Lewinsohn 1989]; UDP-L-rhamnose + naringenin 7-O-glucoside -> UDP + naringenin 7-O-[beta-L-rhamnosyl-(1-2)-beta-D-glucoside] (i.e. prunin; product: i.e. naringin) [Lewinsohn 1989]; not: flavonoid 5-O-glucosides or aglycones, naringenin, hesperetin, quercetin, UDP-glucose, UDP-galactose, UDP-glucoronic acid [Bar-Peled 1991]; UDP-L-rhamnose + apigenin 7-O-glucoside -> UDP + apigenin 7-O-[beta-L-rhamnosyl-(1-2)-beta-D-glucoside] (98% of the activity with hesperetin 7-O-glucoside as substrate, highly specific for UDP-rhamnose) [Bar-Peled 1991]; UDP-L-rhamnose + hesperetin 7-O-glucoside -> UDP + hesperetin 7-O-[beta-L-rhamnosyl-(1-2)-beta-D-glucoside] (enzyme catalyzes the transfer of rhamnose from UDP-rhamnose to the C-2 hydroxyl group of glucose attached via C-7-O- of naringenin or hesperetin, lower activity than with naringenin 7-O-glucoside as substrate, highly specific for UDP-rhamnose; product: i.e. neohesperidin) [Bar-Peled 1991]; UDP-L-rhamnose + luteolin 7-O-glucoside -> UDP + luteolin 7-O-[beta-L-rhamnosyl-(1-2)-beta-D-glucoside] (99% of the activity with hesperetin 7-O-glucoside as substrate, highly specific for UDP-rhamnose) [Bar-Peled 1991]; UDP-L-rhamnose + naringenin 7-O-glucoside -> UDP + naringenin 7-O-[beta-L-rhamnosyl-(1-2)-beta-D-glucoside] (i.e. prunin, natural substrate, enzyme catalyzes the transfer of rhamnose from UDP-rhamnose to the C-2 hydroxyl group of glucose attached via C-7-O- of naringenin or hesperetin, best substrate, 141% of the activity with hesperetin 7-O-glucoside as substrate, highly specific for UDP-rhamnose; product: i.e. naringin) [Bar-Peled 1991]; the enzyme also catalyzes the rhamnosylation of diosmetin 7-O-glucoside at position 2 of the glucose moiety to give neodiosmin, but Cm1,2RhaT is specific for flavonoid-7-O-glucosides and utilizes no flavonoid-3-O-glucosides [Frydman 2013]; UDP-L-rhamnose + hesperetin 7-O-glucoside -> UDP + hesperetin 7-O-[beta-L-rhamnosyl-(1-2)-beta-D-glucoside] (a flavanone 7-O-glucoside; product: i.e. neohesperidin, a bitter 7-O-neohesperidoside) [Frydman 2013]; UDP-L-rhamnose + naringenin 7-O-glucoside -> UDP + naringenin 7-O-[beta-L-rhamnosyl-(1-2)-beta-D-glucoside] (a flavanone 7-O-glucoside; product: i.e. naringin, a bitter 7-O-neohesperidoside) [Frydman 2013]
Substrates and products in Citrus maxima: Cm1,2RhaT has glycosyl transfer activity toward UDP-xylose as well as UDP-rhamnose, it is a branch-forming rhamnosyltransferase, substrate specificity of the recombinant enzyme, overview. No activity with quercetin-3-O-glucoside [Ohashi 2016]; UDP-beta-L-rhamnose + a flavanone 7-O-beta-D-glucoside -> UDP + a flavanone 7-O-[alpha-L-rhamnosyl-(1->2)-beta-D-glucoside] [Ohashi 2016]; UDP-beta-L-rhamnose + naringenin-7-O-glucoside -> UDP + naringenin 7-O-[alpha-L-rhamnosyl-(1->2)-beta-D-glucoside] [Ohashi 2016]
Metals and ions in Citrus maxima: no metal ion requirement [Bar-Peled 1991]
Inhibitors (-) in Citrus maxima: ammonium sulfate (inhibits the activity of the partially purified enzyme) [Bar-Peled 1991]; apigenin 7-O-neohesperidoside (0.1 mM, 45% inhibition) [Bar-Peled 1991]; bromo-naphthyl-beta-glucopyranoside (1 mM, 80% inhibition) [Bar-Peled 1991]; EGTA (weak, 30 mM, 20% inhibition) [Bar-Peled 1991]; hesperetin (1 mM: 66% inhibition, 0.1 mM: 47% inhibition) [Bar-Peled 1991]; not inhibited by neohesperidin, hesperidin, EDTA, arbutin, nitrophenyl-beta-glucopyranoside, nitrophenyl-L-rhamnopyranoside [Bar-Peled 1991]; naringenin (1 mM: 72% inhibition, 0.1 mM: 54% inhibition) [Bar-Peled 1991]; naringin (weak, 0.1 mM, 12% inhibition) [Bar-Peled 1991]; quercetin (0.1 mM: 93% inhibition, 0.01 mM: 55% inhibition) [Bar-Peled 1991]; UDP (product inhibition, 0.01 mM: 62% inhibition, 0.1 mM: 93% inhibition) [Bar-Peled 1991]; UTP (0.1 mM, 83% inhibition) [Bar-Peled 1991]
KM in Citrus maxima: 0.0011 mM for UDP-L-rhamnose (pH 7.5, 37°C, cosubstrate hesperetin 7-O-glucoside) [Bar-Peled 1991]; 0.0013 mM for UDP-L-rhamnose (pH 7.5, 37°C, cosubstrate naringenin 7-O-glucoside) [Bar-Peled 1991]; 0.0024 mM for naringenin 7-O-glucoside (pH 7.5, 37°C) [Bar-Peled 1991]; 0.0415 mM for hesperetin 7-O-glucoside (pH 7.5, 37°C) [Bar-Peled 1991]
Specific activity in Citrus maxima: 0.000624 µmol/min/mg (pH 7.5, 37°C) [Bar-Peled 1991]
Function in Citrus maxima: metabolism (the enzyme is involved in the biosynthesis of flavonoid branched-chain glycosides in citrus, overview. 1,2RhaT is the key branch-forming enzyme directing biosynthesis of the bitter flavanone neohesperidoside compounds in bitter Citrus species) [Frydman 2013]
Localisation in Citrus maxima: intracellular [Lewinsohn 1989]
Source tissue in Citrus maxima: flower (young, open) [Lewinsohn 1989]; leaf (young, 0.5-2 cm long) [Bar-Peled 1991]; fruit [Frydman 2013]; leaf [Frydman 2013]
Variants in Citrus maxima: production of naringin and narirutin from naringenin-7-O-glucoside using the engineered Schizosaccharomyces expressing Arabidopsis thaliana rhamnose synthase 2, AtRHM2, and glycosyltransferases Cm1,2RhaT from Citrus maxima or Cs1,6RhaT from Citrus sinensis as a whole-cell-biocatalyst, overview [Ohashi 2016]
Subunits in Citrus maxima: monomer (1 * 50000, SDS-PAGE) [Bar-Peled 1991]; x * 52000, recombinant C-terminally His6-Myc-tagged enzyme, SDS-PAGE [Ohashi 2016]
Molecular weight in Citrus maxima: 50000 Da (1 * 50000, SDS-PAGE) [Bar-Peled 1991]; 52000 Da (gel filtration) [Bar-Peled 1991]; 52000 Da (x * 52000, recombinant C-terminally His6-Myc-tagged enzyme, SDS-PAGE) [Ohashi 2016]
pH optimum in Citrus maxima: 6.5-8 [Bar-Peled 1991]; 7.5 (assay at) [Ohashi 2016]
Temperature optimum in Citrus maxima: 37 °C (assay at) [Lewinsohn 1989, Bar-Peled 1991]; 30 °C (assay at) [Ohashi 2016]
pH stability in Citrus maxima: 6-8.5 (below pH 6: 90% loss of activity, above pH 8.5: 50% loss of activity) [Bar-Peled 1991]
Storage in Citrus maxima: -70°C, 20-50 mM Tris-HCl, pH 7.5, months, stable [Bar-Peled 1991]; 4°C, 24 h, over 80% loss of activity [Bar-Peled 1991]
Cloning in Citrus maxima: phylogenetic analysis, 1,2RhaT expressionin BY-2 cells [Frydman 2013]; DNA and amino acid sequence determiation and analysis, phylogenetic analysis, recombinant expression of C-terminally His6-Myc-tagged enzyme in Nicotiana tabacum BY-2 cells [Ohashi 2016]
Purification in Citrus maxima: 2735fold [Bar-Peled 1991]
Application in Citrus maxima: nutrition (the isolation of the rhamnosyltransferase gene may enable its use in genetic engineering directed to modifying grapefruit bitterness) [Bar-Peled 1991]; synthesis (metabolically engineered plant cell suspension cultures expressing recombinant Cm1,2RhaT can biotransform hesperetin, the hesperidin aglycone, into neohesperidin) [Frydman 2005]
Names used in Citrus maxima: UDP-rhamnose flavanone-glucoside rhamnosyl-transferase [Lewinsohn 1989]; 1-2 UDP-rhamnosyltransferase [Bar-Peled 1991]; rhamnosyltransferase, uridine diphosphorhamnose-flavanone 7-O-glucoside 2''-O- [Bar-Peled 1991]; UDP-rhamnose:flavanone-7-O-glucoside-2''-O-rhamnosyltransferase [Bar-Peled 1991]; Cm1,2RhaT [Frydman 2005, Ohashi 2016]; flavanone 7-O-glucoside 2''-O-beta-L-rhamnosyltransferase [Frydman 2005]; 1,2-rhamnosyltransferase [Frydman 2013]; 1,2RhaT [Frydman 2013]; flavanone-7-O-glucose-1,2-rhamnosyltransferase [Frydman 2013]

Protein in Citrus x paradisi: grapefruit [Lewinsohn 1989]; Rio Red [Chaudhary 2016]
Natural substrates and products in Citrus x paradisi: UDP-L-rhamnose + naringenin 7-O-glucoside -> UDP + naringenin 7-O-[beta-L-rhamnosyl-(1-2)-beta-D-glucoside] (i.e. prunin, endogenous substrate, flavonoid biosynthetic pathway; product: i.e. naringin) [Lewinsohn 1989]; UDP-L-rhamnose + naringenin 7-O-glucoside -> UDP + naringenin 7-O-[beta-L-rhamnosyl-(1-2)-beta-D-glucoside] (the enzyme is involved in the flavonoid biosynthesis pathway in grapefruit) [Chaudhary 2016]
Substrates and products in Citrus x paradisi: UDP-L-rhamnose + a flavanone 7-O-glucoside -> UDP + a flavanone 7-O-[beta-L-rhamnosyl-(1-2)-beta-D-glucoside] (glucosylated flavanone is further rhamnosylated by a rhamnosyltransferase using UDP-rhamnose) [Lewinsohn 1989]; UDP-L-rhamnose + hesperetin 7-O-glucoside -> UDP + hesperetin 7-O-[beta-L-rhamnosyl-(1-2)-beta-D-glucoside] (product: i.e. neohesperidin) [Lewinsohn 1989]; UDP-L-rhamnose + naringenin 7-O-glucoside -> UDP + naringenin 7-O-[beta-L-rhamnosyl-(1-2)-beta-D-glucoside] (i.e. prunin; product: i.e. naringin) [Lewinsohn 1989]; UDP-L-rhamnose + naringenin 7-O-glucoside -> UDP + naringenin 7-O-[beta-L-rhamnosyl-(1-2)-beta-D-glucoside] [Chaudhary 2016]
Function in Citrus x paradisi: metabolism (the enzyme is involved in the flavonoid biosynthesis pathway in grapefruit) [Chaudhary 2016]
Expression in Citrus x paradisi: up-regulated (expression is higher in mature fruits compared to immature fruits) [Chaudhary 2016]
Localisation in Citrus x paradisi: intracellular [Lewinsohn 1989]
Source tissue in Citrus x paradisi: leaf (young) [Lewinsohn 1989]; fruit (expression is higher in mature fruits compared to immature fruits) [Chaudhary 2016]
Temperature optimum in Citrus x paradisi: 37 °C (assay at) [Lewinsohn 1989]
Names used in Citrus x paradisi: UDP-rhamnose flavanone-glucoside rhamnosyl-transferase [Lewinsohn 1989]; 2RT [Chaudhary 2016]

Protein in Citrus sinensis: studied in [Frydman 2013]; several varieties, gene 1,2-RhaT [Chen 2015]
Natural substrates and products in Citrus sinensis: flavanone-7-O-glucosides are catalysed by 1,2-rhamnosyltransferase to form bitter flavanone-7-O-neohesperidosides, such as naringin, neohsperidin, neoeriocitrin and poncirin [Chen 2015]
Function in Citrus sinensis: flavonois spectrum and levels of Citrus sinensis varieties and tissue distribution, overview [Chen 2015]
Source tissue in Citrus sinensis: fruit [Chen 2015]
Cloning in Citrus sinensis: 1,2RhaT cloning and DNA and amino acid sequence determination and analysis, phylogenetic analysis, two native frameshift mutations render the enzyme from orange catalytically inactive [Frydman 2013]; gene 1,2-Rhat, DN and amino acid sequence determination and analysis of in varieties Anliu and Honganliu sweet orange, sequence comparisons [Chen 2015]
Names used in Citrus sinensis: 1,2-rhamnosyltransferase [Frydman 2013, Chen 2015]; 1,2RhaT [Frydman 2013]; flavanone-7-O-glucose-1,2-rhamnosyltransferase [Frydman 2013]

Protein in Citrus reticulata x Citrus trifoliata: F1 population derived from Citrus reticulata x Poncirus trifoliata [Chen 2019]
Substrates and products in Citrus reticulata x Citrus trifoliata: flavonoid-7-O-glucosides are the preferred substrate. The enzyme Cit1,2RhaT converts flavonoid-7-O-glucosides into bitter-tasting flavonoid-7-O-neohesperidoside [Chen 2019]
Function in Citrus reticulata x Citrus trifoliata: metabolism (the activity of the enzyme is directly linked to the accumulation of the bitter-tasting flavonoid-7-O-neohesperidoside) [Chen 2019]
Cloning in Citrus reticulata x Citrus trifoliata: cloned into the binary vector PH7WG2D under the control of the CAMV-35S promoter and translationally fused to the green fluorescent protein reporter gene. The recombinant vector is then transferred into Agrobacterium tumefaciens [Chen 2019]
Application in Citrus reticulata x Citrus trifoliata: agriculture (the study provides the basis for potentially improving the taste in citrus fruit through manipulation of the network by knocking-out 1,2-rhamnosyltransferase or by enhancing the expression of flavonoid-7-O-di-glucosyltransferases using genetic transformation) [Chen 2019]; food industry (the study provides the basis for potentially improving the taste in citrus fruit through manipulation of the network by knocking-out 1,2-rhamnosyltransferase or by enhancing the expression of flavonoid-7-O-di-glucosyltransferases using genetic transformation) [Chen 2019]
Names used in Citrus reticulata x Citrus trifoliata: Cit1,2RhaT [Chen 2019]

Protein in Citrus sinensis valencia / no activity in Citrus reticulata: studied in [Frydman 2013]

References:
[Lewinsohn 1989] Lewinsohn, E.; Britsch, L.; Mazur, Y.; Gressel, J. Flavanone glycoside biosynthesis in Citrus. Chalcone synthase, UDP-glucose: flavanone-7-O-glucosyltransferase and -rhamnosyltransferase activities in cell-free extracts (1989), Plant Physiol., 91, 1323-1328.
[Bar-Peled 1991] Bar-Peled, M.; Lewinsohn, E.; Fluhr, R.; Gressel, J. UDP-rhamnose:flavanone-7-O-glucoside-2''-O-rhamnosyltransferase. Purification and characterization of an enzyme catalyzing the production of bitter compounds in citrus (1991), J. Biol. Chem., 266, 20953-20959.
[Frydman 2005] Frydman, A.; Weisshaus, O.; Huhman, D.V.; Sumner, L.W.; Bar-Peled, M.; Lewinsohn, E.; Fluhr, R.; Gressel, J.; Eyal, Y. Metabolic engineering of plant cells for biotransformation of hesperedin into neohesperidin, a substrate for production of the low-calorie sweetener and flavor enhancer NHDC (2005), J. Agric. Food Chem., 53, 9708-9712.
[Frydman 2013] Frydman, A.; Liberman, R.; Huhman, D.V.; Carmeli-Weissberg, M.; Sapir-Mir, M.; Ophir, R.; W Sumner, L.; Eyal, Y. The molecular and enzymatic basis of bitter/non-bitter flavor of citrus fruit: evolution of branch-forming rhamnosyltransferases under domestication (2013), Plant J., 73, 166-178.
[Ohashi 2016] Ohashi, T.; Hasegawa, Y.; Misaki, R.; Fujiyama, K. Substrate preference of citrus naringenin rhamnosyltransferases and their application to flavonoid glycoside production in fission yeast (2016), Appl. Microbiol. Biotechnol., 100, 687-696.
[Chen 2015] Chen, J.; Zhang, H.; Pang, Y.; Cheng, Y.; Deng, X.; Xu, J. Comparative study of flavonoid production in lycopene-accumulated and blonde-flesh sweet oranges (Citrus sinensis) during fruit development (2015), Food Chem., 184, 238-246.
[Chaudhary 2016] Chaudhary, P.R.; Bang, H.; Jayaprakasha, G.K.; Patil, B.S. Variation in key flavonoid biosynthetic enzymes and phytochemicals in Rio Red Grapefruit (Citrus paradisi Macf.) during fruit development (2016), J. Agric. Food Chem., 64, 9022-9032 .
[Chen 2019] Chen, J.; Yuan, Z.; Zhang, H.; Li, W.; Shi, M.; Peng, Z.; Li, M.; Tian, J.; Deng, X.; Cheng, Y.; Deng, C.H.; Xie, Z.; Zeng, J.; Yao, J.L.; Xu, J. Cit1,2RhaT and two novel CitdGlcTs participate in flavor-related flavonoid metabolism during citrus fruit development (2019), J. Exp. Bot., 70, 2759-2771 .